Complex: Nav1.9 voltage-gated sodium channel complex, SCN1B-SCN4B variant
Organism: Homo sapiens
Complex Portal accession: CPX-8686
Assembly: Heterotrimer

Voltage-gated sodium (Nav) channel required for the initiation and transmission of electrical impulses and carries Na+ inward across an excitable membrane. SCN11A channels are found primarily in the central nervous system.

Properties: The heterotrimeric channel consists of a single pore-forming alpha subunit, a non-covalently linked beta1 or beta3 subunit, and a covalently disulfide-linked beta2 or beta4 subunit. The alpha-subunit has 24 transmembrane segments organized into four domains, each of which contains 6 segments (S1−S6). The first four segments (S1−S4) of each domain form the voltage-sensor domain, and S5, S6 and the pore-loop between them form the central pore through which Na+ ions travel down their electrochemical gradient..The intracellular ends of the four pore-lining S6 helices form an activation gate at the intracellular surface of the membrane whilst the loop connecting domains III and IV forms an inactivation gate.

Gene Ontology: voltage-gated sodium channel activity (GO:0005248); membrane depolarization during action potential (GO:0086010); voltage-gated sodium channel complex (GO:0001518)

Components:
- SCN1B (Sodium channel regulatory subunit beta-1, UniProt Q07699), 1 copy
- SCN4B (Sodium channel regulatory subunit beta-4, UniProt Q8IWT1), 1 copy
- SCN11A (Sodium channel protein type 11 subunit alpha, UniProt Q9UI33), 1 copy

Disease: An instance of sensory peripheral neuropathy that is caused by an inherited modification of the individual's genome [MONDO:0015364].
Rhea reactions: RHEA:34963
Reactome: R-HSA-443632
Evidence: biological system reconstruction evidence based on paralogy evidence used in manual assertion (ECO:0005546)
References: PMID 22473783, PMID 22992729